Automatic matches of the figure's words to Homo sapiens gene names (unchecked): MAPK9, TLR3, TLR4, TLR2, MAPK14, MAPK3, TLR5, MAPK1, TLR9, MAPK10, MAPK13, MAPK12, JAK2, MAPK8, PLCG1, TLR6, MAPK11, TLR7, TLR8, TLR1, NFKB1, STAT3, TLR10, PLCG2

Caption: In the cholinergic anti-inflammatory pathway, acetylcholine binding to nicotinic acetylcholine receptor subunit α7 (α7nAChR) leads to the inhibition of the phosphorylation of inhibitor of NF-κB (I κB), the downregulation of the activation of mitogen-activated protein kinases (MAPKs), inhibition of the release of intracellular Ca2+ stores and the formation of a heterodimeric protein complex with Janus kinase 1 (JAK2), which activates signal transducer and activator of transcription 2 (STAT3). Together, these signalling cascades lead to inhibition of pro-inflammatory cytokine release. JNK, JUN N-terminal kinase; NF-κB, nuclear factor κB; NLR, nucleotide-binding domain, leucine-rich-repeat-containing family; PLCγ, phospholipase Cγ; TLR, Toll-like receptor.
Paper: Reflex control of immunity. Kevin J. Tracey. Nat Rev Immunol. ;9(6):418-428. PMC4535331, F2
Pathway figure: Reflex control of immunity
